Type: protein
Organism: Homo sapiens

Curated causal relations that act on it:
1. GLI1 (Transcription activator GLI1) increases the expression of [this protein] by transcriptional regulation (indirect).
  Evidence (PMID 16571352; Mus musculus, MEF cell): Primary mouse embryonic fibroblasts responded to Shh stimulation with the induction of Hh target genes Gli1, Ptc1, and Hip1.These observations support the previously advanced notion of a functional redundancy or cooperativity between Gli2 and Gli1 in activation of target genes [18] and [43] and indicate a functional cooperation between Gli3 and Gli1.
2. GLI2 (Transcription activator GLI2) increases the expression of [this protein] by transcriptional regulation (indirect).
  Evidence (PMID 16571352; Mus musculus, MEF cell): Primary mouse embryonic fibroblasts responded to Shh stimulation with the induction of Hh target genes Gli1, Ptc1, and Hip1.These observations support the previously advanced notion of a functional redundancy or cooperativity between Gli2 and Gli1 in activation of target genes [18] and [43] and indicate a functional cooperation between Gli3 and Gli1.

Regulated entity: HHIP
Identifier: Q96QV1
Protein name: Hedgehog-interacting protein